# PR:Q05655

Organism: Homo sapiens
Source: iPTMnet

Substrates (phosphorylation sites) (1):
- STAT1 (signal transducer and activator of transcription 1): S727 (PRO); PMID 15322115
